Regulon: NtrC regulon
Organism: Psychrobacter sp. PRwf-1
Source: RegPrecise 3
Regulator type: Transcription factor
Regulation mode: activator (repressor)
Size: 4 genes in 3 operons
Method: comparative genomics reconstruction; positions are relative to the first gene's start codon
Biological process: Nitrogen assimilation
Effector: Phosphorylated NtrB, signal histidine kinase
Regulator family: Fis
Regulator locus tag: PsycPRwf_1805
Regulog: NtrC - Moraxellaceae

Regulated operons:
- glnA. Sites: TGCACAATATTGGTGCG at -447 (score 4.8); TGCCCTAATTTGGTTTA at -414 (score 4.2). Genes: glnA (PsycPRwf_1645): Glutamine synthetase type I (EC 6.3.1.2).
- ntrB-ntrC. Sites: TGCACTAAAATAAATCA at -168 (score 4.8); TGCACTATTTATGAGCA at -137 (score 4.7); TGAGCCAATTTGGCGCA at -93 (score 4.6). Genes: ntrB (PsycPRwf_1804): Nitrogen regulation protein ntrB (EC 2.7.3.-); ntrC (PsycPRwf_1805): Nitrogen regulation protein NR(I).
- COG0733. Site: TGATTCATTATTAAGCA at -282 (score 4.6). Genes: COG0733 (PsycPRwf_1792): Predicted sodium dependent transporter.
